# ATRX
Type: protein
Organism: Homo sapiens
Identifier: P46100
Protein name: Chromatin remodeler ATRX

Targets:
1. ATRX down-regulates Immortality (phenotype) (indirect). PMID 26428317
2. ATRX up-regulates the activity of Polycomb repressive complex 2 (complex) by binding. PMID 25417162
3. ATRX up-regulates the activity of ZBED1 by binding. PMID 22021382
4. ATRX represses the expression of GATA4 by transcriptional regulation (indirect). PMID 22021382